Dopamine
organism not stated, Comparative Toxicogenomics Database, MeSH D004298

Dopamine results in increased activity of protein:
- DRD2 (PMID 18005069)
- HTR3A (PMID 9736758)

Dopamine results in increased susceptibility to protein:
- APP (PMID 12192006)

Dopamine results in increased expression of protein:
- HMOX1 (PMID 21735318)

Dopamine affects the secretion of protein:
- PRL (PMID 14870917)

Dopamine results in decreased secretion of protein:
- PRL (PMID 18603625)

Interactions in context:
- AGT protein alternative form results in increased abundance of Dopamine (PMID 16771832)
- CYN 154806 inhibits the reaction [AGT protein alternative form results in increased abundance of Dopamine] (PMID 16771832)
- Dopamine results in increased activity of [HTR3A protein binds to CHRNA4 protein] (PMID 9736758)
- DBH protein affects the abundance of Dopamine (PMID 9072070)
- DBH protein affects the metabolism of Dopamine (PMID 17414256, 4854165)
- DBH protein results in increased metabolism of Dopamine (PMID 16163519, 16931444)
- [NTS protein results in increased secretion of Dopamine] which results in increased activity of DRD1 protein (PMID 12064480)
- [[NTS protein results in increased secretion of Dopamine] which results in increased activity of DRD1 protein] which results in increased phosphorylation of PPP1R1B protein (PMID 12064480)
- Clozapine inhibits the reaction [Dopamine results in increased activity of DRD2 protein] (PMID 26963248)
- nuciferine inhibits the reaction [Dopamine results in increased activity of DRD2 protein] (PMID 26963248)
- [NTS protein results in increased secretion of Dopamine] which results in increased phosphorylation of GRIA1 protein (PMID 12064480)
- PPP1R1B protein affects the reaction [[NTS protein results in increased secretion of Dopamine] which results in increased phosphorylation of GRIA1 protein] (PMID 12064480)
- [Paraquat co-treated with Dopamine] results in increased expression of HMOX1 protein (PMID 21735318)
- MAOA protein affects the metabolism of Dopamine (PMID 7430361)
- MAOA protein results in increased metabolism of Dopamine (PMID 18361446, 21405131)
- MAOA protein results in increased oxidation of Dopamine (PMID 21923198)
- MAOB protein affects the metabolism of Dopamine (PMID 7430361)
- MAOB protein results in increased metabolism of Dopamine (PMID 21405131)
- MAOB protein results in increased oxidation of Dopamine (PMID 21923198)
- [N-(2-(3,4-Dichlorphenyl)ethyl)-N,N',N'-trimethyl-1,2-ethandiamin results in decreased activity of SIGMAR1 protein] inhibits the reaction [NPY protein results in increased abundance of Dopamine] (PMID 18005069)
- NPY protein results in increased abundance of Dopamine (PMID 18005069)
- SIGMAR1 protein promotes the reaction [NPY protein results in increased abundance of Dopamine] (PMID 18005069)
- NTS protein results in increased secretion of Dopamine (PMID 12064480)
- [PDE8B protein results in increased degradation of Cyclic AMP] which affects the activity of Dopamine (PMID 20085714)
- PLAT protein promotes the reaction [Morphine results in increased secretion of Dopamine] (PMID 16619846)
- PLG protein promotes the reaction [Morphine results in increased secretion of Dopamine] (PMID 16619846)
- SERPINE1 protein inhibits the reaction [Morphine results in increased secretion of Dopamine] (PMID 16619846)
- disprocynium 24 inhibits the reaction [SLC22A2 protein results in increased transport of Dopamine] (PMID 9812985)
- SLC22A2 protein results in increased transport of Dopamine (PMID 9812985)
- SLC6A3 protein results in increased uptake of Dopamine (PMID 11719704)
- SST protein alternative form results in increased abundance of Dopamine (PMID 16771832)
- TH protein results in increased chemical synthesis of Dopamine (PMID 21310168)
- TYR protein affects the metabolism of Dopamine (PMID 8131222)

Effects on cell and tissue processes:
- [Dopamine co-treated with CRH] affects chemical synaptic transmission, in Prefrontal Cortex (PMID 18184795)
- [Epinephrine co-treated with Dopamine co-treated with Norepinephrine co-treated with Vasopressins] results in increased regulation of blood pressure, in Cardiovascular System (PMID 16803915)
- [Dopamine co-treated with Paraquat] affects regulation of membrane permeability, in Dopaminergic Neurons, Cell Line, Transformed (PMID 21735318)
